Predicted Role of ANKHD1 in the Hippo Signalling Pathway
Evaluating the Molecular Properties and Function of ANKHD1, and Its Role in Cancer. Jordan L. Mullenger, et al. Int J Mol Sci. 2023 Aug;24(16). PMC10454556, F7

Predicted Role of ANKHD1 in the Hippo Signalling Pathway. A basic overview of the critical components of the Hippo signalling pathway. When the pathway is inactive (left), there is no upstream protein phosphorylation in the cytoplasm, allowing YAP/TAZ and ANKHD1 to form a complex and enter the nucleus. These proteins then form a complex with one of the TEAD transcription factors (TEAD1-4), driving gene transcription. Additionally, ANKHD1 positively regulates YAP mRNA. When the pathway is active (right), there is phosphorylation of both the SAV1/MST complex and the MOB1/LATS complex. This drives the phosphorylation of YAP, resulting in either ubiquitination and degradation or its binding to 14-3-3 and retention in the cytoplasm. Both cases prevent YAP and ANKHD1 from entering the nucleus, so gene transcription is inhibited [45,50]. However, ANKHD1 negatively regulates phosphorylated YAP, limiting the amount of cytoplasmic retention and degradation of the protein

Text mining of the figure suggests these Homo sapiens genes: SAV1, MAP3K10, MPST, TAM, MSTO1, ANKHD1, YAP1, TAFAZZIN, WWTR1, CXCL10, MOB4, MOB1A, SGMS1, MOB1B, LATS1, LATS2, TEAD1, TEAD2, TEAD3, TEAD4, YWHAQ
